Pathway: riboflavin biosynthesis
Organism: Thermococcus kodakarensis (strain ATCC BAA-918 / JCM 12380 / KOD1) (Pyrococcus kodakaraensis (strain KOD1))

Class: Cofactor biosynthesis

Sub-pathway: riboflavin from 2-hydroxy-3-oxobutyl phosphate and 5-amino-6-(D-ribitylamino)uracil
Step 1 of 2: 6,7-dimethyl-8-ribityllumazine synthase, gene ribH (TK0429), UniProt Q5JD31, EC 2.5.1.78
  (2S)-2-hydroxy-3-oxobutyl phosphate + 5-amino-6-(D-ribitylamino)uracil = 6,7-dimethyl-8-(1-D-ribityl)lumazine + phosphate + 2 H2O + H(+) [RHEA:26152]
  Function: Catalyzes the formation of 6,7-dimethyl-8-ribityllumazine by condensation of 5-amino-6-(D-ribitylamino)uracil with 3,4-dihydroxy-2-butanone 4-phosphate. This is the penultimate step in the biosynthesis of riboflavin.
  Evidence for the pathway: by sequence model
